Reaction: 1,2-Diacyl-sn-glycerol(14:0/20:4(5Z,8Z,11Z,14Z)) (MNXM1091507) + Phosphatidylcholine(14:0/16:1(9Z)) (MNXM1093704) = 1-14:0-2-lysophosphatidylcholine (MNXM1091648) + Triacylglycerol (14:0/20:4(5Z,8Z,11Z,14Z)/16:1(9Z)) (MNXM1094161)
Not balanced or not checked.

The same reaction in each source database:
- BiGG: 1-14:0-2-lysophosphatidylcholine + Triacylglycerol (14:0/20:4(5Z,8Z,11Z,14Z)/16:1(9Z)) = Phosphatidylcholine(14:0/16:1(9Z)) + 1,2-Diacyl-sn-glycerol(14:0/20:4(5Z,8Z,11Z,14Z))

Names: Phospholipid: diacylglycerol acyltransferase (14:0/20:4(5Z,8Z,11Z,14Z)/16:1(9Z))

Source identifiers: BiGG PLDAGAT_MYRS_ARA_HDE_PC_1_c
MetaNetX MNXR161580
